Integrative multi-omics data analysis, including DEGs, DEPs, and DElncRNAs
Multi-Omics Sequencing Dissects the Atlas of Seminal Plasma Exosomes from Semen Containing Low or High Rates of Sperm with Cytoplasmic Droplets. Zilu Zhang, et al. Int J Mol Sci. 2025 Feb;26(3). PMC11817786, F5

Integrative multi-omics data analysis, including DEGs, DEPs, and DElncRNAs. (A) Venn analysis of DEGs, DEPs, and DElncRNA. (B) Venn analysis of KEGG pathways from DEGs, DEPs, and DElncRNA. (C) We hypothesize that exosomes are involved in the migration and shedding of sperm cytoplasmic droplets by acting on cytoskeleton and insulin signaling. Blue color represents down-regulation of expression in the high residue group, red color represents up-regulation of expression in the high residue group (by Figdraw)

Automatic matches of the figure's words to Homo sapiens gene names (unchecked): INS, PYGM, SEMA3C, GRIN2C, PRKCZ, TSC2, ITGB4, LAMB3
